Reaction: H(+) + ADP + apulose 4-phosphate = ATP + apulose
Mass and charge balanced.
Compounds:
- H(+) (MNXM1; mnx:PROTON), H, charge 1, SMILES [H+]
- ADP (MNXM40333; chebi:456216), C10H12N5O10P2, charge -3, SMILES NC1=NC=NC2=C1N=CN2[C@@H]1O[C@H](COP(=O)([O-])OP(=O)([O-])[O-])[C@@H](O)[C@H]1O
- apulose 4-phosphate (MNXM746407; chebi:141351), C5H9O8P, charge -2, SMILES O=C(CO)C(O)(CO)COP(=O)([O-])[O-]
- ATP (MNXM3; chebi:30616), C10H12N5O13P3, charge -4, SMILES NC1=NC=NC2=C1N=CN2[C@@H]1O[C@H](COP(=O)([O-])OP(=O)([O-])OP(=O)([O-])[O-])[C@@H](O)[C@H]1O
- apulose (MNXM746406; chebi:141348), C5H10O5, charge 0, SMILES O=C(CO)C(O)(CO)CO

The same reaction in each source database:
- KEGG: ATP + Apulose <=> ADP + Apulose 4-phosphate
- MetaCyc: apulose + ATP => apulose 4-phosphate + ADP + H+
- Rhea: apulose + ATP = apulose 4-phosphate + ADP + H(+)

Names: ATP:apulose 4-phosphotransferase; apulose kinase
EC numbers: 2.7.1.233 (apulose kinase)
Source identifiers: KEGG R12792, MetaCyc RXN-20928, Rhea 57020
MetaNetX MNXR170835
